A drug

Properties:
- Formula: Pt. C8H18N2. SO4
- Exact mass: 433.0635
- Mol weight: 433.39

Efficacy:
- Antineoplastic, Cell growth inhibitor

Targets:
- DNA

Class:
- Antineoplastic
- DG01679  Platinum compound

The drug described above: Spiroplatin (USAN/INN)
KEGG drug D05911

Classification:
- Drug groups > Antineoplastic > DG01679  Platinum compound

Comment:
- Platinum compound
- DNA alkylator

Cross-references:
- CAS: 74790-08-2
- PubChem: 47207569
- LigandBox: D05911
